Organism: Methanococcus maripaludis (strain C6 / ATCC BAA-1332)

Member: 2-amino-5-formylamino-6-ribosylaminopyrimidin-4(3H)-one 5'-monophosphate deformylase, gene arfB (MmarC6_0966), UniProt A9A8V8, EC 3.5.1.102
  2-amino-5-formylamino-6-(5-phospho-D-ribosylamino)pyrimidin-4(3H)-one + H2O = 2,5-diamino-6-(1-D-ribosylamino)pyrimidin-4(3H)-one 5'-phosphate + formate + H(+) [RHEA:27282]
  Cofactors: Fe(2+), Zn(2+)
  Evidence for the pathway: by sequence model

Sub-pathway: riboflavin from 2-hydroxy-3-oxobutyl phosphate and 5-amino-6-(D-ribitylamino)uracil
Step 1 of 2: 6,7-dimethyl-8-ribityllumazine synthase, gene ribH (MmarC6_0899), UniProt A9A8P1, EC 2.5.1.78
  (2S)-2-hydroxy-3-oxobutyl phosphate + 5-amino-6-(D-ribitylamino)uracil = 6,7-dimethyl-8-(1-D-ribityl)lumazine + phosphate + 2 H2O + H(+) [RHEA:26152]
  Evidence for the pathway: by sequence model

Pathway: riboflavin biosynthesis (cofactor biosynthesis) in Methanococcus maripaludis (strain C6 / ATCC BAA-1332).
